LPS lipid A biosynthesis in Bacillus licheniformis (strain ATCC 14580 / DSM 13 / JCM 2505 / CCUG 7422 / NBRC 12200 / NCIMB 9375 / NCTC 10341 / NRRL NRS-1264 / Gibson 46)

Class: Bacterial outer membrane biogenesis

Member: Bifunctional protein GlmU, gene glmU (BLi00063), UniProt Q65PH1, EC 2.7.7.23, 2.3.1.157
  alpha-D-glucosamine 1-phosphate + acetyl-CoA = N-acetyl-alpha-D-glucosamine 1-phosphate + CoA + H(+) [RHEA:13725]
  N-acetyl-alpha-D-glucosamine 1-phosphate + UTP + H(+) = UDP-N-acetyl-alpha-D-glucosamine + diphosphate [RHEA:13509]
  Cofactors: Mg(2+)
  Location: Cytoplasm
  Function: Catalyzes the last two sequential reactions in the de novo biosynthetic pathway for UDP-N-acetylglucosamine (UDP-GlcNAc). The C-terminal domain catalyzes the transfer of acetyl group from acetyl coenzyme A to glucosamine-1-phosphate (GlcN-1-P) to produce N-acetylglucosamine-1-phosphate (GlcNAc-1-P), which is converted into UDP-GlcNAc by the transfer of uridine 5-monophosphate (from uridine 5-triphosphate), a reaction catalyzed by the N-terminal domain.
  Evidence for the pathway: by sequence model
